Pathway figure: Development WNT signaling pathway Part 1
Paper: Identification of network-based biomarkers of cardioembolic stroke using a systems biology approach with time series data. Yung-Hao Wong, et al. BMC Syst Biol. 2015;9(Suppl 6):S4-S4. PMC4674888, F9
Possible Homo sapiens genes, matched automatically to the figure's text: DAB2, SKP2, RBX1, TCF4, GSK3B, APC, CTNNB1
Possible Mus musculus genes, matched automatically to the figure's text: Dab2, Skp2, Rbx1, Tcf4, Apc, Cm, Ctnnb1

Caption: Development WNT signaling pathway Part 1. Degradation of beta catenin which is the second scored pathway map in MetaCore enrichment analysis results. Ubiquitin was down-regulated in stoke samples at 3, 5, 24 hours and overall stroke samples as compared with control. HDAC1 was down-regulated in overall stroke samples.
